Increased CGRP, neuronal release of CGRP
Key event 1433, AOP-Wiki

Level of organisation: Cellular
Cell type: neuron
Organ: respiratory tract
Component: process neuropeptide hormone activity (GO:0005184), object Calcitonin gene-related peptide 1 (CHEBI:80337), action increased
Upstream events: Trigeminal nerve activation
Downstream events: Increased Respiratory irritability and Chronic Cough,

Part of:
- Volatile Organic Chemicals Activate TRPA1 Receptor to Induce Sensory Pulmonary Irritation (AOP 196, as key event)